MNXR199992: reaction in the MetaNetX namespace

Reaction: CO2 + methylamine = H(+) + methyl isocyanate + H2O
Mass and charge balanced.

The same reaction in each source database:
- MetaCyc RXN-23354: methyl isocyanate + H2O + H+ => methylamine + CO2
